alpha-Pinene (cpd03749) in ModelSEED biochemistry

formula C10H16, charge 0, mass 136.0; SMILES CC1=CC[C@H]2C[C@@H]1C2(C)C; InChIKey GRWFGVWFFZKLTI-IUCAKERBSA-N

Synonyms: (-)-(1S,5S)-alpha-pinene; (-)-alpha-Pinene; (-)-alpha-pinene; (1S)-2,6,6-trimethylbicyclo[3.1.1]hept-2-ene; (1S,5S)-2,6,6-Trimethylbicyclo[3.1.1]hept-2-ene; (1S,5S)-2,6,6-trimethylbicyclo[3.1.1]hept-2-ene; (1S,5S)-alpha-pinene; (1S,5S)-pin-2-ene

KEGG C06308; MetaCyc CPD-4892; ChEBI 28660

Formed in:
- Geranyldiphosphate => PPi + alpha-Pinene (rxn04018, EC 4.2.3.119)
- Neryl diphosphate => PPi + alpha-Pinene (rxn21608)
- (E)-geranyl phosphate => PPi + alpha-Pinene (rxn39098)
Consumed in:
- O2 + 2 H+ + alpha-Pinene => H2O + Pinocarveol (rxn04267, EC 1.14.-.-)
- NADH + O2 + H+ + alpha-Pinene => H2O + NAD + alpha-Pinene-oxide (rxn04269, EC 1.14.13.-, 1.14.13..-)
- alpha-Pinene + AH2 <=> H2O + Myrtenol + A (rxn07105, EC 1.14.-.-)
- O2 + 2 H+ + alpha-Pinene + 2 e- <=> H2O + Pinocarveol (rxn14086, EC 1.14.-.-)